Pathway figure: Functional genomics of Lactobacillus casei establishment in the gut
Paper: Functional genomics of Lactobacillus casei establishment in the gut. Hélène Licandro-Seraut, et al. Proc Natl Acad Sci U S A. 2014 Jul 29;111(30):E3101-E3109. PMC4121828, F5

Caption: L. casei genes of lactose and mannose metabolism and their role in L. casei establishment in the gut. (A) Metabolic pathway context. (B) Genetic environment. Genes needed for gut persistence are in red letters; genes not needed are in green letters; genes for which no mutant was found in the library (genes not tested) are in black letters.
